MNXR184221: heparin lyase

Reaction: 4-deoxy-2-O-sulfo-beta-L-erythro-hex-4-enopyranuronosyl-(1,4)-D-N-sulfoglucosamine 6-O-sulfate = HEPARIN
Not balanced or not checked.
Compounds:
- 4-deoxy-2-O-sulfo-beta-L-erythro-hex-4-enopyranuronosyl-(1,4)-D-N-sulfoglucosamine 6-O-sulfate (MNXM147825; metacycM:CPD-17701), C12H15NO19S3, charge -4, SMILES O=C([O-])C1=C[C@H](O)[C@@H](OS(=O)(=O)[O-])[C@H](O[C@H]2[C@H](O)[C@@H](NS(=O)(=O)[O-])C(O)O[C@@H]2COS(=O)(=O)[O-])O1
- HEPARIN (MNXM727243; seedM:cpd27209), C24H30N2O39S6*2, charge -8, SMILES [*]O[C@H]1O[C@H](COS(=O)(=O)[O-])[C@@H](O[C@@H]2O[C@H](C(=O)[O-])[C@@H](O[C@H]3O[C@H](COS(=O)(=O)[O-])[C@@H](O[C@@H]4O[C@@H](C(=O)[O-])[C@@H](O[*])[C@H](O)[C@H]4OS(=O)(=O)[O-])[C@H](O)[C@H]3NS(=O)(=O)[O-])[C@H](O)[C@H]2OS(=O)(=O)[O-])[C@H](O)[C@H]1NS(=O)(=O)[O-]
EC numbers: 4.2.2.7 (heparin lyase)

The same reaction in each source database:
- ModelSEED rxn41732: HEPARIN = 4-deoxy-2-O-sulfo-beta-L-erythro-hex-4-enopyranuronosyl-(1,4)-D-N-sulfoglucosamine 6-O-sulfate
